RPL13: pathway-derived functional interactions
Reactome functional interaction network. Organism: Homo sapiens.

- RPL13 acts on [catalysis, same complex, shared input] EEF1A1.
- RPL13 acts on [catalysis] EIF2S1, EIF2S2, EIF2S3.
- RPL13 acts on and is acted on by [catalysis, same complex, shared input] FAU, RPL10, RPL10A, RPL11, RPL12, RPL13A, RPL14, RPL15, RPL17, RPL18, RPL18A, RPL19, RPL21, RPL22, RPL23, RPL23A, RPL24, RPL26, RPL27, RPL27A, RPL28, RPL29, RPL3, RPL30, RPL31, RPL32, RPL34, RPL35, RPL35A, RPL36, RPL36A, RPL37, RPL37A, RPL38, RPL39, RPL4, RPL41, RPL5, RPL6, RPL7, RPL7A, RPL8, RPL9, RPLP0, RPLP1, RPLP2, RPS10, RPS11, RPS12, RPS13, RPS14, RPS15, RPS15A, RPS16, RPS17, RPS18, RPS19, RPS2, RPS20, RPS21, RPS23, RPS24, RPS25, RPS26, RPS27, RPS27A, RPS28, RPS29, RPS3, RPS3A, RPS4X, RPS4Y1, RPS5, RPS6, RPS7, RPS8, RPS9, RPSA, UBA52.
- RPL13 is acted on by [activation] DNAJC3, GRSF1.
- RPL13 is acted on by [catalysis, same complex, shared input] SECISBP2.
- RPL13 is acted on by [catalysis] SEC11A, SEC11C, SPCS1, SPCS2, SPCS3.
- RPL13 is functionally linked, without direction, to [same complex, shared input] CASC3, DDOST, EEFSEC, EIF4A3, EIF4G1, EIF5B, ETF1, GSPT1, GSPT2, IMPACT, MAGOH, MAGOHB, NCBP1, NCBP2, PABPC1, PPP2CA, PPP2R1A, PPP2R2A, RBM8A, RNPS1, RPN1, RPN2, SEC61B, SEC61G, SMG1, SMG5, SMG6, SMG7, SMG8, SMG9, SRP14, SRP19, SRP54, SRP68, SRP72, SRP9, SRPRA, SRPRB, SSR1, SSR2, SSR3, SSR4, TRAM1, UPF1, UPF2, UPF3A, UPF3B.
- RPL13 is functionally linked, without direction, to [same complex] EIF2AK4, GCN1.
- RPL13 is functionally linked, without direction, to [shared input] DCP1A, EEF2, EIF1AX, PNRC2.